LINC00702 (Homo sapiens): relations recorded in Comparative Toxicogenomics Database

LINC00702 is affected by Lactic Acid [PMID 30851411]; Lasiocarpine [PMID 32234424]; O-methyleugenol [PMID 32234424]; aflatoxin B1 [PMID 32234424]; aristolochic acid A [PMID 33212167]; methylisothiazolinone [PMID 31629900]; sodium arsenite [PMID 29301061].